Organism: Bacillus subtilis (strain 168)

Sub-pathway: agmatine from L-arginine
Step 1 of 1: Arginine decarboxylase, gene speA (BSU14630), UniProt P21885, EC 4.1.1.19
  L-arginine + H(+) = agmatine + CO2 [RHEA:17641]
  Cofactors: pyridoxal 5'-phosphate
  Location: Cytoplasm

Pathway: agmatine biosynthesis (amine and polyamine biosynthesis) in Bacillus subtilis (strain 168).
